Pathway: L-lysine biosynthesis via DAP pathway
Organism: Burkholderia mallei (strain NCTC 10247)

Class: Amino-acid biosynthesis

Sub-pathway: (S)-tetrahydrodipicolinate from L-aspartate
Step 4 of 4: 4-hydroxy-tetrahydrodipicolinate reductase, gene dapB (BMA10247_2643), UniProt A3MPI2, EC 1.17.1.8
  (S)-2,3,4,5-tetrahydrodipicolinate + NAD(+) + H2O = (2S,4S)-4-hydroxy-2,3,4,5-tetrahydrodipicolinate + NADH + H(+) [RHEA:35323]
  (S)-2,3,4,5-tetrahydrodipicolinate + NADP(+) + H2O = (2S,4S)-4-hydroxy-2,3,4,5-tetrahydrodipicolinate + NADPH + H(+) [RHEA:35331]
  Location: Cytoplasm
  Evidence for the pathway: by sequence model

Sub-pathway: LL-2,6-diaminopimelate from (S)-tetrahydrodipicolinate (succinylase route)
Step 1 of 3: 2,3,4,5-tetrahydropyridine-2,6-dicarboxylate N-succinyltransferase, gene dapD (BMA10247_1341), UniProt A3MKV6, EC 2.3.1.117
  (S)-2,3,4,5-tetrahydrodipicolinate + succinyl-CoA + H2O = (S)-2-succinylamino-6-oxoheptanedioate + CoA [RHEA:17325]
  Location: Cytoplasm
  Evidence for the pathway: by sequence model
Step 3 of 3: Succinyl-diaminopimelate desuccinylase, gene dapE (BMA10247_1343), UniProt A3MKV8, EC 3.5.1.18
  N-succinyl-(2S,6S)-2,6-diaminopimelate + H2O = (2S,6S)-2,6-diaminopimelate + succinate [RHEA:22608]
  Cofactors: Zn(2+), Co(2+)
  Function: Catalyzes the hydrolysis of N-succinyl-L,L-diaminopimelic acid (SDAP), forming succinate and LL-2,6-diaminopimelate (DAP), an intermediate involved in the bacterial biosynthesis of lysine and meso-diaminopimelic acid, an essential component of bacterial cell walls.
  Evidence for the pathway: by sequence model

Sub-pathway: DL-2,6-diaminopimelate from LL-2,6-diaminopimelate
Step 1 of 1: Diaminopimelate epimerase, gene dapF (BMA10247_3426), UniProt A3MRQ6, EC 5.1.1.7
  (2S,6S)-2,6-diaminopimelate = meso-2,6-diaminopimelate [RHEA:15393]
  Location: Cytoplasm
  Evidence for the pathway: by sequence model
